MNXR197458: 2,2',3,3'-tetrahydroxybiphenyl dioxygenase

Reaction: 2-hydroxy-6-oxo-6-(2,3-dihydroxyphenyl)-hexa-2,4-dienoate (MNXM1369706) + H(+) (MNXM1) = O2 (MNXM735438) + biphenyl-2,2',3,3'-tetraol (MNXM97381)
Mass and charge balanced.
EC numbers: 1.13.11.-

The same reaction in each source database:
- ModelSEED rxn23439 (2,2',3,3'-tetrahydroxybiphenyl dioxygenase; RXN-13170.c): O2 + 2,2',3,3'-tetrahydroxybiphenyl = H+ + 2-hydroxy-6-oxo-6-(2,3-dihydroxyphenyl)-hexa-2,4-dienoate
